VRTN: pathway-derived functional interactions
Reactome functional interaction network. Organism: Homo sapiens.

VRTN is acted on by [expression control] CTCF, EGR1, EP300, JUND.